Lysine biosynthesis and replicative lifespan (RLS)
Evolution of natural lifespan variation and molecular strategies of extended lifespan in yeast. Alaattin Kaya, et al. eLife. 2021;10:e64860. PMC8612763, F6

Genes and metabolites from the lysine biosynthetic pathway that are found to be negatively associated with RLS are colored in red. Genes and metabolites that are known to be involved in tryptophan metabolism are highlighted with orange boxes, and glutamate is highlighted in yellow.

Text mining of the figure suggests these Homo sapiens genes: AAT1, ENO1, SQSTM1, GPD1
Text mining of the figure suggests these Mus musculus genes: Eno1, tp, Gpd1, Gpd2, Adh1
